L-phenylalanine degradation II (anaerobic)

Organisms with evidence: Saccharomyces cerevisiae, Thauera aromatica
Source: MetaCyc

Identifier: ANAPHENOXI-PWY
Synonyms: anaerobic L-phenylalanine oxidation
Pathway class: L-phenylalanine Degradation
Part of: anaerobic aromatic compound degradation (Thauera aromatica)
Expected taxonomic range: Fungi; Pseudomonadota
References: PMID 12499363, 9297469

Summary:
Thauera aromatica can utilize L-phenylalanine as a sole source of carbon. Phenylalanine is completely oxidized in an anaerobic pathway via phenylacetate to benzoyl-CoA (see phenylacetate degradation II (anaerobic) for the second part of this pathway). benzoyl-CoA then enters a separate pathway for conversion via 3-hydroxypimeloyl-CoA to acetyl-CoA (see benzoyl-CoA degradation II (anaerobic)) [PMID 9297469].

This part of the pathway (up to phenylacetate) was also observed in Saccharomyces cerevisiae, even though the main L-phenylalanine degradation in this organism results in the generation of 2-phenylethanol (see phenylalanine degradation III) [PMID 12499363].

Steps:
1. L-phenylalanine + 2-oxoglutarate <=> 3-phenyl-2-oxopropanoate + L-glutamate (EC 2.6.1.1, 2.6.1.57, 2.6.1.27; RXN-10814)
   enzyme: glutamate:phenylalanine aminotransferase [Cucumis melo], encoded by ArAT1 (D7F4K3)
   enzyme: phenylalanine transaminase [Escherichia coli], encoded by ilvE (b3770); located in cytosol
   enzyme: phenylalanine transaminase [Escherichia coli], encoded by aspC (b0928); cofactors: pyridoxal 5'-phosphate; inhibited by maleate (competitive), 2-methylaspartate (allosteric); located in cytosol
   enzyme: L-phenylalanine:2-oxoglutarate aminotransferase [Arabidopsis thaliana], encoded by TAA1 (At1g70560); located in cytoplasm
   enzyme: L-phenylalanine aminotransferase [Rattus norvegicus], encoded by Got2 (P00507)
   enzyme: L-phenylalanine:2-oxoglutarate aminotransferase [Saccharomyces cerevisiae], encoded by ARO8 (YGL202W); cofactors: pyridoxal 5'-phosphate
   enzyme: glutamate:phenylpyruvate aminotransferase, gene not recorded (protein aromatic amino acid transaminase)
   enzyme: phenylalanine aminotransferase [Escherichia coli], encoded by tyrB (b4054); cofactors: pyridoxal 5'-phosphate; inhibited by 3-methyl-2-oxobutanoate, L-tyrosine, L-leucine; located in cytosol
   enzyme: phenylalanine transaminase [Petunia x hybrida], encoded by PPY-AT
   enzyme: phenylalanine transaminase [Bacillus subtilis], encoded by hisC, aroJ
2. 3-phenyl-2-oxopropanoate + H+ => phenylacetaldehyde + CO2 (EC 4.1.1.43; PHENYLPYRUVATE-DECARBOXYLASE-RXN)
   enzyme: phenylpyruvate carboxy-lyase [Saccharomyces cerevisiae], encoded by PDC6 (YGR087C), PDC5 (YLR134W), PDC1 (YLR044C), ARO10 (YDR380W)
   enzyme: phenylpyruvate decarboxylase, gene not recorded
   enzyme: phenylpyruvate decarboxylase monomer [Azospirillum brasilense], encoded by ipdC (P51852)
3. phenylacetaldehyde + H2O + NAD+ <=> phenylacetate + NADH + 2 H+ (EC 1.2.1.39; PHENDEHYD-RXN)
   enzyme: phenylacetaldehyde dehydrogenase [Homo sapiens], encoded by ALDH2 (P05091)
   enzyme: phenylacetaldehyde dehydrogenase [Pseudomonas fluorescens], encoded by styD (O06837)
   enzyme: phenylacetaldehyde dehydrogenase, encoded by peaE (B1N7H3)
   enzyme: phenylacetaldehyde dehydrogenase [Escherichia coli], encoded by feaB (b1385); inhibited by phenylacetaldehyde; located in cytosol
   enzyme: phenylacetaldehyde dehydrogenase [Homo sapiens], encoded by ALDH3A2 (P51648); located in peroxisomal membrane, endoplasmic reticulum
   enzyme: phenylacetaldehyde dehydrogenase [Antirrhinum majus], encoded by BALDH

Genes (21): ArAT1, ilvE, aspC, TAA1, Got2, ARO8, tyrB, PPY-AT, hisC, aroJ, PDC6, PDC5, PDC1, ipdC, ARO10, ALDH2, styD, feaB, ALDH3A2, peaE, BALDH
